ARSA
Type: protein
Organism: Homo sapiens
Identifier: P15289
Protein name: Arylsulfatase A

Targets:
- ARSA up-regulates the activity of HBA1 by acetylation. PMID 237937
- ARSA up-regulates the activity of HBB by acetylation. PMID 237937